Other semaphorin interactions

Organism: Homo sapiens
Source: Reactome R-HSA-416700

Parent pathway: Semaphorin interactions

There are eight classes of semaphorins and four types of plexins. Semaphorin (SEMA) classes 1 and 2 are found in invertebrates and classes 3-7 are vertebrate sempahorines. Sempahorin class 3 is secreted, whereas the other classes are synthesised as transmembrane proteins. Vertebrate plexins (PLXNs) are classified into four subfamilies plexin-A to -D. There are four A-type plexins, three B-type, one C-type and D-type. Interactions between different subfamilies of plexins and semaphorins show differential specificity, which trigger different sets of biological functions. Another level of functional specificity specificity is attained by plexins by coupling with various coreceptors expressed in a cell- or tissue-specific manner, such as neuropilins (NRP), L1CAM, c-MET proto-oncogene, ERB2, CD72 and CD45 (Kruger et al. 2005, Law & Lee 2012).
Evidence (PubMed): 23050142, 16314868

Steps (the source gives no order):

Reaction 1: SEMA4A binds to PLXND1
Sema4A binds plexinD1 to inhibit angiogenesis. Sema4A–plexinD1 interactions modulate VEGF-mediated endothelial cell migration and proliferation at the intracellular level by suppressing VEGF–VEGFR2-induced activation of Rac1, Akt and integrins.
PLXND1 + SEMA4A -> SEMA4A:PLXND1
Compartment: plasma membrane
Where:
  SEMA4A:PLXND1 = complex of PLXND1, SEMA4A
Evidence (PubMed): 18374575, 17318185

Reaction 2: SEMA6D binds to PLXNA1:TREM2:DAP12
Plexin-A1 is a receptor for the transmembrane semaphorin, Sema6D. Plexin-A1 associates with the triggering receptor expressed on myeloid cells-2 (Trem-2), linking semaphorin-signalling to the immuno-receptor tyrosine-based activation motif (ITAM)-bearing adaptor protein, DAP12.
PLXNA1:TREM2:DAP12 + SEMA6D -> SEMA6D:PLXNA1:TREM2:DAP12
Compartment: plasma membrane
Where:
  PLXNA1:TREM2:DAP12 = complex of PLXNA1, DAP12 dimer:TREM2
  DAP12 dimer:TREM2 = complex of TREM2, DAP12 dimer
  DAP12 dimer = complex of 2 TYROBP
  SEMA6D:PLXNA1:TREM2:DAP12 = complex of PLXNA1:TREM2:DAP12, SEMA6D
Evidence (PubMed): 16715077

Reaction 3: SEMA7A binds to PLXNC1
Sema7A signals through two unrelated receptors, an RGD-dependent alpha1beta1-integrin and a member of the plexin family, plexinC1. Sema7A-plexinC1 interactions have been implicated in immune system function and also participate in neuronal network formation.
PLXNC1 + SEMA7A -> SEMA7A:PLXNC1
Compartment: plasma membrane
Where:
  SEMA7A:PLXNC1 = complex of PLXNC1, SEMA7A
Evidence (PubMed): 10520995

Reaction 4: SEMA6A binds to PLXNA2 and PLXNA4
Sema6A binds plexinA2 and plexinA4 to establish lamina-restricted axon projection in the hippocampus.
PLXNA2,PLXNA4 + SEMA6A -> SEMA6A:PLXNA2,PLXNA4
Compartment: plasma membrane
Where:
  PLXNA2,PLXNA4 = any of PLXNA2, PLXNA4
  SEMA6A:PLXNA2,PLXNA4 = complex of PLXNA2,PLXNA4, SEMA6A
Evidence (PubMed): 17296555

Reaction 5: SEMA4D interacts with CD72
In the immune system, Sema4D/CD100 binds CD72 to mediate B-cell-B-cell, B-cell-T-cell and T-cell-dendritic cell interactions and there by regulates B-cell and T-cell activation. In B-cells, this interaction directs the dissociation of SHP-1 from the CD72 cytoplasmic domain and enhances their activation.
SEMA4D + CD72 -> SEMA4D:CD72
Compartment: plasma membrane
Where:
  SEMA4D:CD72 = complex of SEMA4D, CD72
Evidence (PubMed): 12882840, 11114375

Reaction 6: SEMA3E binds to PLXND1
SEMA3E binds to neither neuropilin but instead binds directly to plexin-D1. This interaction controls endothelial cell positioning and the patterning of the developing vasculature.
PLXND1 [plasma membrane] + SEMA3E [extracellular region] -> SEMA3A:PLXND1 [plasma membrane]
Where:
  SEMA3A:PLXND1 = complex of PLXND1, SEMA3E
Evidence (PubMed): 15550623

Reaction 7: SEMA4D interacts with CD45
SEMA4D also associates with CD45, a cell surface protein tyrosine phosphatase (PTP) considered a key molecule in the T-cell receptor (TCR) activation process.
PTPRC + SEMA4D -> SEMA4D:PTPRC
Compartment: plasma membrane
Where:
  SEMA4D:PTPRC = complex of PTPRC, SEMA4D
Evidence (PubMed): 8955171, 10648410

Reaction 8: SEMA5A binds to PLXNB3
Sema5s have been implicated in invasive growth, vascular patterning and axon guidance. Plexin-B3 is the specific and high-affinity receptor for Sema5A, and their interaction triggers the collapsing response.
PLXNB3 + SEMA5A -> SEMA5A:PLXNB3
Compartment: plasma membrane
Where:
  SEMA5A:PLXNB3 = complex of PLXNB3, SEMA5A
Evidence (PubMed): 15218527

Reaction 9: SEMA7A binds to integrin alpha1beta1
Sema7A has a RGD-motif in the extracellular region and interacts with alpha1beta1 integrin in both olfactory nerves and monocytes/macrophages. This interaction stimulates cytokine production in monocytes and macrophages, and is critical for the effector phase of the inflammatory immune response.
SEMA7A + ITGA1:ITGB1 -> SEMA7A:Integrin alpha1beta1
Compartment: plasma membrane
Where:
  ITGA1:ITGB1 = complex of ITGA1, ITGB1
  SEMA7A:Integrin alpha1beta1 = complex of SEMA7A, ITGA1:ITGB1
Evidence (PubMed): 12879062, 17377534

Genes (19): CD72, ITGA1, ITGB1, PLXNA1, PLXNA2, PLXNA4, PLXNB3, PLXNC1, PLXND1, PTPRC, SEMA3E, SEMA4A, SEMA4D, SEMA5A, SEMA6A, SEMA6D, SEMA7A, TREM2, TYROBP